Cdc37l1 (MGI:MGI:1914322)
GO-CAM causal activity model. Organism: Mus musculus.

Other statements:
- Cdc37l1 (located in cytoplasm) [direct assay: PMID 11413142]